Type: protein
Organism: Homo sapiens

Curated causal relations that act on it:
LEF1 (Lymphoid enhancer-binding factor 1) increases the expression of [this protein] by transcriptional regulation (indirect).
  Evidence (PMID 19850024; Homo sapiens, muscle): These results suggest that wnt/lef1 signaling regulates epaxial myogenesis via [this protein] but that this link is uncoupled in other regions of the body, emphasizing the unique molecular networks that control the development of various muscles in vertebrates. The [this protein] promoter contains tcf/lef binding sites and expression can be induced by licl, which activates the canonical wnt signaling pathway

PAX3 (Paired box protein Pax-3) increases the expression of [this protein] by transcriptional regulation (indirect).
  Evidence (PMID 21143873; Homo sapiens): Pitx genes, such as [this protein], which is positively regulated by pax3, have been implicated in myogenesis.

Regulated entity: PITX2
Identifier: Q99697
Protein name: Pituitary homeobox 2